Organism: Homo sapiens

Components:
- SPAG1 (Sperm-associated antigen 1, UniProt Q07617)
- PIH1D2 (PIH1 domain-containing protein 2, UniProt Q8WWB5)
- RUVBL2 (RuvB-like 2, UniProt Q9Y230), 6 copies
- RUVBL1 (RuvB-like 1, UniProt Q9Y265), 6 copies

EC: 3.6.4.12
Rhea reactions: RHEA:13065
Evidence: biological system reconstruction evidence based on inference from background scientific knowledge used in manual assertion (ECO:0005547)
References: PMID 29844425, PMID 31738558

Complex: R2SP co-chaperone complex
Complex Portal accession: CPX-6150
Also called: R2TP-like complex

Co-chaperone required for liprin-alpha2/PPFIA2 (O75334) expression and for the assembly of liprin-alpha2 complex. This co-chaperone is particularly expressed in testis.

Properties: Consists of a single hexameric ring of RUVBL1-RUVBL2 dimers in which its ATPase face is decorated with the RBD domain of SPAG1.

Gene Ontology: ATP binding (GO:0005524); ATPase activity (GO:0016887); chaperone complex (GO:0101031); protein folding chaperone (GO:0044183); protein stabilization (GO:0050821)